Relations of Homo sapiens gamma-linolenoyl-CoA(4-) in Recon X, through Pathway Commons
Pathway Commons derived these pairs by rule from the database's reactions. Any PMIDs belong to those reactions, and may not test the pair.

gamma-linolenoyl-CoA(4-) is produced from (4Z,7Z,10Z,13Z,16Z)-docosapentaenoyl-CoA; FAD; all-cis-icosa-8,11,14-trienoyl-CoA; alpha-linolenate [PMID 8584017]; coenzyme A(4-) [PMID 7775433, 8584017, 10407780, 15292367]; gamma-Linolenyl carnitine; gamma-linolenate [PMID 8584017, 15292367].
gamma-linolenoyl-CoA(4-) is used to produce ATP(4-) [PMID 15292367]; acetyl-CoA(4-) [PMID 20195903, 20490924]; all-cis-icosa-8,11,14-trienoyl-CoA [PMID 11138005, 15189125]; coenzyme A(4-) [PMID 2760547, 7775433, 7822296, 9242919, 10407780, 10970790 and 3 more]; gamma-Linolenyl carnitine; gamma-linolenate [PMID 15292367]; hydrogen peroxide [PMID 7775433, 10407780]; octanoyl-CoA(4-).
gamma-linolenoyl-CoA(4-) reacts with (R)-carnitine; Diphosphate [PMID 15292367]; FAD [PMID 20195903, 20490924]; acetyl-CoA(4-) [PMID 7775433, 10407780]; adenosine 5'-monophosphate [PMID 15292367]; cholesterol [PMID 2760547, 7822296, 9242919]; coenzyme A(4-) [PMID 20195903, 20490924]; malonyl-CoA(5-) [PMID 10970790, 11138005, 15189125].